UDP-N-acetyl-D-galactosamine biosynthesis II

Source: MetaCyc pathway diagram

Identifier: PWY-5514

Processes:
1. D-glucosamine 6-phosphate + acetyl-CoA => N-acetyl-D-glucosamine 6-phosphate + coenzyme A + H+
   catalysed by: glucosamine 6-phosphate N-acetylase; glucosamine-6-phosphate N-acetyltransferase; EMeg32 [late endosome membrane]; glucosamine-6-phosphate acetyltransferase; glucosamine-6-phosphate N-acetyltransferase 1
2. N-acetyl-D-glucosamine 6-phosphate <=> N-acetyl-α-D-glucosamine 1-phosphate
   catalysed by: phosphoacetylglucosamine mutase; phosphoacetylglucosamine mutase (needs or is activated by α-glucose 1,6-bisphosphate); N-acetylglucosamine-phosphate mutase; phosphoacetylglucosamine mutase (needs or is activated by N-acetyl-D-glucosamine 1,6-bisphosphate, Mg2+)
3. N-acetyl-α-D-glucosamine 1-phosphate + H+ + UTP => UDP-N-acetyl-α-D-glucosamine + diphosphate
   catalysed by: UDP-N-acetylglucosamine pyrophosphorylase; GlmU; AT2G35020.1; UDP-N-acetylglucosamine pyrophosphorylase (needs or is activated by Ni2+, Mn2+, Co2+, Cu2+, Mg2+, Fe2+, Zn2+)
4. UDP-N-acetyl-α-D-glucosamine <=> UDP-N-acetyl-α-D-galactosamine
   catalysed by: WbgU; WbpP; GalE; TunF; UDP-N-acetylglucosamine 4'-epimerase; UDP-galactose 4-epimerase
5. D-glucopyranose + ATP => H+ + ADP + D-glucopyranose 6-phosphate
   catalysed by: hexokinase-2 [mitochondrial outer membrane]; GlcK; Glk (needs or is activated by Co2+, Mn2+, Mg2+); GLK; fructokinase / hexokinase; hexokinase-3 [membrane]; hexokinase; glucokinase (inhibited by β-D-glucose 6-phosphate, ADP); Glk (needs or is activated by Co2+, Mn2+) (inhibited by ADP, β-D-glucose 6-phosphate); hK I [membrane]; glucokinase; hexokinase [chloroplast stroma]; Glk (inhibited by phosphoenolpyruvate, D-glucosamine)
6. D-glucopyranose 6-phosphate <=> F6P
   catalysed by: Pgi (inhibited by D-gluconate 6-phosphate); Pgi; plastidic phosphoglucose isomerase [plastid]; SA-36; glucose-6-phosphate isomerase; PgiA (inhibited by β-D-fructofuranose 1-phosphate, α-D-mannopyranose 6-phosphate, β-D-fructose 1,6-bisphosphate); FruI; PHI [amyloplast] (inhibited by Cd2+ [amyloplast], Hg2+ [amyloplast], Sr2+ [amyloplast], D-gluconate 6-phosphate [amyloplast], Ni2+ [amyloplast], Zn2+ [amyloplast], D-ribose 5-phosphate [amyloplast], D-ribulose 5-phosphate [amyloplast]); cytosolic glucose-6-phosphate isomerase [cytoplasm]; Pgi (inhibited by phosphoenolpyruvate, D-gluconate 6-phosphate)
7. ammonium + F6P <=> α-D-glucosamine 6-phosphate + H2O
   catalysed by: GlmD; NagB; glucosamine-6-phosphate deaminase; glucosamine 6-phosphate isomerase 1 (inhibited by 2-deoxy-2-amino glucitol-6-phosphate, N-ethylmaleimide, iodoacetamide); PtsH + YhcJ + PII-UMP + NagB (needs or is activated by N-acetyl-D-glucosamine 6-phosphate) (inhibited by 2-deoxy-2-amino glucitol-6-phosphate)
